MNXR186657: reaction in the MetaNetX namespace

Reaction: 18-carboxy candicinolide (MNXM147367) + 6 Oxidized-ferredoxins (MNXM588581) + 4 H2O (WATER) = candicinolide (MNXM147445) + 5 H(+) (MNXM1) + 6 Reduced-ferredoxins (MNXM681091) + 3 O2 (MNXM735438)
Mass and charge balanced.
Compounds:
- 18-carboxy candicinolide (MNXM147367; metacycM:CPD-17210), C53H72NO14, charge -1, SMILES CC1/C=C/C=C/C=C/C=C/C=C/C=C/C=C/C(O)CC2OC(O)(CC(O)CC(O)CCCC(=O)CCCC(=O)CC(=O)OC1C(C)CC(C)C(O)CC(=O)C1=CC=C(N)C=C1)CC(O)C2C(=O)[O-]
- Oxidized-ferredoxins (MNXM588581; seedM:cpd27757), Fe2S2*8, charge 6, SMILES [*][*][Fe+3]1([*][*])S[Fe+3]([*][*])([*][*])S1
- H2O (WATER; mnx:WATER), H2O, charge 0, SMILES [H]O[H]
- candicinolide (MNXM147445; metacycM:CPD-17193), C53H75NO12, charge 0, SMILES CC1/C=C/C=C/C=C/C=C/C=C/C=C/C=C/C(O)CC2OC(O)(CC(O)CC(O)CCCC(=O)CCCC(=O)CC(=O)OC1C(C)CC(C)C(O)CC(=O)C1=CC=C(N)C=C1)CC(O)C2C
- H(+) (MNXM1; mnx:PROTON), H, charge 1, SMILES [H+]
- Reduced-ferredoxins (MNXM681091; seedM:cpd28082), Fe2S2*8, charge 5, SMILES [*][*][Fe+2]1([*][*])S[Fe+3]([*][*])([*][*])S1
- O2 (MNXM735438; chebi:15379), O2, charge 0, SMILES O=O

The same reaction in each source database:
- ModelSEED rxn46047: 3 O2 + 5 H+ + 6 Reduced-ferredoxins + candicinolide = 4 H2O + 6 Oxidized-ferredoxins + 18-carboxy candicinolide
